Enzyme: nicotianamine synthase
EC 2.5.1.43
Class: Transferases > Transferring alkyl or aryl groups, other than methyl groups > Transferring alkyl or aryl groups, other than methyl groups (only sub-subclass identified to date)
Systematic name: S-adenosyl-L-methionine:S-adenosyl-L-methionine:S-adenosyl-L-methionine 3-amino-3-carboxypropyltransferase

Reaction
3 S-adenosyl-L-methionine = 3 S-methyl-5'-thioadenosine + nicotianamine

Reactions in KEGG
3 S-Adenosyl-L-methionine <=> 3 5'-Methylthioadenosine + Nicotianamine (R00075)

Substrates
S-adenosyl-L-methionine

Products
S-methyl-5'-thioadenosine; nicotianamine

Pathways
Cysteine and methionine metabolism (map00270)
Biosynthesis of various plant secondary metabolites (map00999)
Metabolic pathways (map01100)
Biosynthesis of secondary metabolites (map01110)

Orthologs
nicotianamine synthase (NAS, K05953): Arabidopsis NAS3, NAS4, NAS1, NAS2

History
EC 2.5.1.43 created 1999

References
Higuchi K et al. Purification and characterization of nicotianamine synthase from Fe-deficient barley root. Plant Soil 165:173-179 (1994)
